Rbbp4 (MGI:MGI:1194912)
GO-CAM causal activity model. Organism: Mus musculus.

Annotated activities:
- Rbbp4 acts causally upstream of or within chromatin remodeling [author statement supported by traceable reference: PMID 14645126]
- Rbbp4 has protein binding; input L3mbtl2 [physical interaction: PMID 22770845]
- Rbbp4 has protein binding; input Mta2 [physical interaction: PMID 14645126]
Other statements:
- Rbbp4 (located in nucleus (part of early embryonic cell (metazoa); part of embryo)) [direct assay: PMID 20720167]
- Rbbp4 (located in nucleus) [direct assay: PMID 22770845]
- Rbbp4 (part of ESC/E(Z) complex (part of testis)) [direct assay: PMID 31451685]
- Rbbp4 (part of NuRD complex) [direct assay: PMID 14645126]